MNXR162180: Phospholipase D (22:6(4Z,7Z,10Z,13Z,16Z,19Z)/18:3(9Z,12Z,15Z)) (phosphatidylethanolamine)

Reaction: 1-4,7,10,13,16,19-docosahexaenoyl-2-9,12,15-octadecatrienoyl-sn-glycerol-3-phosphate (MNXM1093589) + ethanolamine (MNXM218) = Phosphatidylethanolamine(22:6(4Z,7Z,10Z,13Z,16Z,19Z)/18:3(9Z,12Z,15Z)) (MNXM1093917) + H2O (WATER)
Not balanced or not checked.
Compounds:
- 1-4,7,10,13,16,19-docosahexaenoyl-2-9,12,15-octadecatrienoyl-sn-glycerol-3-phosphate (MNXM1093589; biggM:pa226n3183n3)
- ethanolamine (MNXM218; chebi:57603), C2H8NO, charge 1, SMILES [NH3+]CCO
- Phosphatidylethanolamine(22:6(4Z,7Z,10Z,13Z,16Z,19Z)/18:3(9Z,12Z,15Z)) (MNXM1093917; biggM:pe226n3183n3)
- H2O (WATER; mnx:WATER), H2O, charge 0, SMILES [H]O[H]

The same reaction in each source database:
- BiGG PLDPE_DHA_ALNA_c (Phospholipase D (22:6(4Z,7Z,10Z,13Z,16Z,19Z)/18:3(9Z,12Z,15Z)) (phosphatidylethanolamine)): Ethanolamine + H+ + 1-4,7,10,13,16,19-docosahexaenoyl-2-9,12,15-octadecatrienoyl-sn-glycerol-3-phosphate = H2O H2O + Phosphatidylethanolamine(22:6(4Z,7Z,10Z,13Z,16Z,19Z)/18:3(9Z,12Z,15Z))
